Putrescine biosynthesis via agmatine pathway in Escherichia coli O7:K1 (strain IAI39 / ExPEC)

Class: Amine and polyamine biosynthesis

Sub-pathway: putrescine from agmatine
Step 1 of 1: Agmatinase, gene speB (ECIAI39_3356), UniProt B7NI01, EC 3.5.3.11
  agmatine + H2O = urea + putrescine [RHEA:13929]
  Cofactors: Mn(2+)
  Function: Catalyzes the formation of putrescine from agmatine.
  Evidence for the pathway: by sequence model
